her9 (ZFIN:ZDB-GENE-011213-1)
Organism: Danio rerio
Type: Gene Ontology causal activity model

Annotated activities:
- hes4 acts causally upstream of or within negative regulation of neurogenesis [PMID 15716337]